IFNγ signaling leads to Increase in inflammation
Key event relationship 2197, AOP-Wiki
Upstream event: IFNγ signaling
Downstream event: Increase in inflammation

Part of:
- Immune mediated hepatitis (AOP 362)